CAMK2D (Homo sapiens): relations recorded in Comparative Toxicogenomics Database
Gene-to-gene relations here were derived automatically, often by joining two papers through a shared chemical. They need not mean that one gene acts on the other.

CAMK2D has its expression controlled by INS [PMID 28628672]; NOG [PMID 27188386]; TGFB1 [PMID 30165855].
CAMK2D has its state changed by ABCB1 [PMID 25728017, 28903495]; ALAD [PMID 16341691, 19515364, 20510440, 28903495, 30025905, 30081045]; ALDH2 [PMID 28212632, 28903495]; BACH1 [PMID 28903495, 36096218]; GCLM [PMID 25728017, 28903495]; GSTT1 [PMID 25728017, 28903495]; HECTD4 [PMID 28212632, 28903495]; MT2A [PMID 22005883, 28903495]; MYL2 [PMID 28212632, 28903495]; OGA; SLC11A2 [PMID 25483413, 28903495]; SLC4A7 [PMID 17687451, 28903495]; STIM1 [PMID 24953315, 28903495]; TRPC1 [PMID 24953315, 28903495]; VDR [PMID 19515364, 20692022, 23433214, 28903495].
CAMK2D is affected by (-)-demecolcine [PMID 23649840]; (-)-epigallocatechin 3-gallate [PMID 22079256]; 17beta-estradiol [PMID 20660070, 30165855]; 2-amino-14,16-dimethyloctadecan-3-ol [PMID 32044396]; 3-isobutyl-1-methyl-7H-xanthine [PMID 28628672]; 4,4'-sulfonyldiphenol [PMID 34186270]; Aflatoxin B2 alpha [PMID 30157460]; Arsenic [PMID 31739468]; Bisphenol B [PMID 34186270]; CGP 52608 [PMID 28238834]; Cuprizon [PMID 34122009]; Enterolactone [PMID 19167446]; FR900359 [PMID 37730182]; FREE Fe [PMID 31739468]; Glyphosate [PMID 31295307]; Iron [PMID 31739468]; Lactic Acid [PMID 30851411]; Resveratrol [PMID 23557933]; Vincristine [PMID 23649840]; aflatoxin B1 [PMID 27153756]; all-trans-retinoic acid [PMID 23724009, 23830798]; aristolochic acid A [PMID 33212167]; benzatropine [PMID 34122009]; benzo[a]pyrene [PMID 19770486, 20064835, 20106945, 21632981, 26238291]; bisphenol A [PMID 28628672, 31601247, 34186270, 36656826].
CAMK2D is affected by bisphenol F [PMID 34186270]; butanal [PMID 26079696]; caffeine [PMID 35688186]; carbamazepine [PMID 25979313]; cisplatin [PMID 27392435]; coumestrol [PMID 19167446]; dexamethasone [PMID 28628672]; dorsomorphin [PMID 27188386]; doxorubicin [PMID 29803840]; enzyme inhibitor [PMID 23301498]; ethyl methanesulfonate [PMID 23649840]; formaldehyde [PMID 23649840]; fulvestrant [PMID 31601247]; indometacin [PMID 28628672]; ivermectin [PMID 32959892]; lead(0) [PMID 28903495]; mercury dibromide [PMID 26272509, 27188386]; methotrexate [PMID 21678067]; methyl methanesulfonate [PMID 23649840]; methylmercury chloride [PMID 23179753, 26272509, 27188386, 28001369]; p-chloromercuribenzoic acid [PMID 26272509, 27188386]; phenylmercury acetate [PMID 26272509, 27188386]; potassium chromate [PMID 22079256]; progesterone [PMID 20660070]; rotenone [PMID 29955902].
CAMK2D is affected by silicon dioxide [PMID 25895662]; sunitinib [PMID 31533062]; testosterone [PMID 33359661]; theophylline [PMID 18951874]; torcetrapib [PMID 23228038]; triclosan [PMID 30510588]; uranium atom [PMID 15672453]; zoledronic acid [PMID 24714768].
CAMK2D is in a complex with RORA.